MNXR185300: reaction in the MetaNetX namespace

Reaction: 1-18:1-2-16:0-digalactosyldiacylglycerol (MNXM13871) + 2 H(+) (MNXM1) + 2 Reduced-ferredoxins (MNXM681091) + O2 (MNXM735438) = 2 Oxidized-ferredoxins (MNXM588581) + 1-18:2-2-16:0-digalactosyldiacylglycerol (MNXM9562) + 2 H2O (WATER)
Mass and charge balanced.

The same reaction in each source database:
- ModelSEED rxn43676: O2 + 2 H+ + 1-18:1-2-16:0-digalactosyldiacylglycerol + 2 Reduced-ferredoxins = 2 H2O + 1-18:2-2-16:0-digalactosyldiacylglycerol + 2 Oxidized-ferredoxins
